1,7-dimethylxanthine:oxygen oxidoreductase
KEGG reaction R07977

Equation:
1,7-Dimethylxanthine + Oxygen + H2O <=> 1,7-Dimethyluric acid + Hydrogen peroxide

Compounds:
H2O (C00001, H2O)
Oxygen (C00007, O2)
Hydrogen peroxide (C00027, H2O2)
1,7-Dimethylxanthine (C13747, C7H8N4O2)
1,7-Dimethyluric acid (C16356, C7H8N4O3)

Substrate-product pairs:
1,7-Dimethylxanthine / 1,7-Dimethyluric acid (RC02017)
Oxygen / Hydrogen peroxide (RC02755)

Pathways:
Caffeine metabolism (map00232)
Metabolic pathways (map01100)
Biosynthesis of secondary metabolites (map01110)

Enzymes:
xanthine oxidase (EC 1.17.3.2)

Orthologs:
xanthine dehydrogenase/oxidase (XDH, K00106): human XDH; Arabidopsis XDH1, XDH2
